Reaction: 4-aminobenzoyl-glutamate (MNXM1091950) [side 1] = 4-aminobenzoyl-glutamate (MNXM1091950) [side 2]
Mass and charge balanced. Transport between compartments.
Compounds:
- 4-aminobenzoyl-glutamate (MNXM1091950; biggM:4abzglu)

The same reaction in each source database:
- BiGG: 4-aminobenzoyl-glutamate [periplasm] = 4-aminobenzoyl-glutamate [extracellular]
- BiGG: 4-aminobenzoyl-glutamate [model boundary] = 4-aminobenzoyl-glutamate [extracellular]

Names: P-aminobenzoyl glutamate transport via diffusion (extracellular to periplasm); 4-aminobenzoyl-glutamate exchange

Source identifiers: BiGG 4ABZGLUtex, BiGG EX_4abzglu_e
MetaNetX MNXR156379
